4 reactions in ModelSEED biochemistry, ordered through shared intermediates.

1. NAD + (R)-1,2-Propanediol <=> NADH + H+ + D-Lactaldehyde
  (R)-Propane-1,2-diol:NAD+ oxidoreductase, rxn02209; EC 1.1.1.77; dG'0 6.9 +/- 0.3 kcal/mol (eQuilibrator)
2. H2O + NAD + D-Lactaldehyde => NADH + 2 H+ + D-Lactate
  (R)-Lactaldehyde:NAD+ 2-oxidoreductase, rxn01273; EC 1.2.1.23; dG'0 -8.4 +/- 0.7 kcal/mol (eQuilibrator)
3. D-Lactate + 2 Cytochromes-C-Oxidized <=> Pyruvate + 2 H+ + 2 Cytochromes-C-Reduced
  D-lactate dehydrogenase (cytochrome), rxn19372; EC 1.1.2.4
4. NAD + D-Lactaldehyde <=> NADH + H+ + 2-Oxopropanal
  (R)-Lactaldehyde:NAD+ oxidoreductase, rxn01831; EC 1.1.1.21, 1.1.1.78, 1.1.1.79; dG'0 6.0 +/- 0.5 kcal/mol (eQuilibrator)

These steps belong to the MetaCyc pathway methylglyoxal degradation VI.
Classes: Methylglyoxal Detoxification; Aldehyde Degradation; Detoxification; Degradation/Utilization/Assimilation